EC 3.1.1.109: iron(III)-salmochelin esterase (BRENDA)
MetaCyc pathways: salmochelin degradation

Protein in Escherichia coli: iroD (A0A0H2V660) [Lin 2005]; studied in [Zhu 2005]
Substrates and products in Escherichia coli: enterobactin + H2O -> ? [Lin 2005]; iron(III)-enterobactin + H2O -> ? [Lin 2005]; iron(III)-[diglucosyl-enterobactin] complex + H2O -> iron(III)-[salmochelin S2] complex (the enzyme shows a kcat/Km preference for the Fe3+-bound form over the apo form of the substrate) [Lin 2005]; iron(III)-[monoglucosyl-enterobactin] complex + H2O -> iron(III)-[monoglucosyl-(2,3-dihydroxybenzoylserine)3] complex (the enzyme shows a kcat/Km preference for the Fe3+-bound form over the apo form of the substrate) [Lin 2005]; iron(III)-[triglucosyl-enterobactin] complex + H2O -> ? (the enzyme shows a kcat/Km preference for the Fe3+-bound form over the apo form of the substrate) [Lin 2005]; the enzyme shows a kcat/Km preference for the Fe3+-bound form of over the apo form of the substrate [Lin 2005]; [diglucosyl-enterobactin] complex + H2O -> [salmochelin S2] complex [Lin 2005]; [monoglucosyl-enterobactin] complex + H2O -> [monoglucosyl-(2,3-dihydroxybenzoylserine)3] complex [Lin 2005]; [triglucosyl-enterobactin] complex + H2O -> ? [Lin 2005]; enterobactin + H2O -> N-(2,3-dihydroxybenzoyl)-L-serine trimer [Zhu 2005]; iron(III)-[salmochelin S4] complex + H2O -> iron(III)-[salmochelin S2] complex + iron(III)-[salmochelin S1] complex + 2,3-dihydroxybenzoylserine + salmochelin SX (in the presence of the Fe2+-complexing agent ferrozine, iron(III)-[salmochelin S4] complex is slowly cleaved) [Zhu 2005]; no activity with iron(III)-enterobactin, salmochelin S0 and gallium(III)-salmochelin S4 [Zhu 2005]; salmochelin S2 + H2O -> salmochelin S1 + 2,3-dihydroxybenzoylserine + salmochelin SX [Zhu 2005]; salmochelin S4 + H2O -> salmochelin S2 + salmochelin S1 + 2,3-dihydroxybenzoylserine + salmochelin SX [Zhu 2005]
KM in Escherichia coli: 0.00008 mM for iron(III)-[monoglucosyl-enterobactin] complex (at pH 7.5 and 23°C) [Lin 2005]; 0.00012 mM for iron(III)-enterobactin (at pH 7.5 and 23°C) [Lin 2005]; 0.00012 mM for iron(III)-[diglucosyl-enterobactin] complex (at pH 7.5 and 23°C) [Lin 2005]; 0.00043 mM for iron(III)-[triglucosyl-enterobactin] complex (at pH 7.5 and 23°C) [Lin 2005]; 0.04 mM for enterobactin (at pH 7.5 and 23°C) [Lin 2005]; 0.06 mM for [monoglucosyl-enterobactin] complex (at pH 7.5 and 23°C) [Lin 2005]; 0.12 mM for [diglucosyl-enterobactin] complex (at pH 7.5 and 23°C) [Lin 2005]; 0.16 mM for [triglucosyl-enterobactin] complex (at pH 7.5 and 23°C) [Lin 2005]; 1.24 mM for salmochelin S4 (at pH and °C) [Zhu 2005]
kcat in Escherichia coli: 0.53 s-1 for iron(III)-[diglucosyl-enterobactin] complex (at pH 7.5 and 23°C) [Lin 2005]; 0.77 s-1 for iron(III)-[monoglucosyl-enterobactin] complex (at pH 7.5 and 23°C) [Lin 2005]; 1.23 s-1 for iron(III)-enterobactin (at pH 7.5 and 23°C) [Lin 2005]; 1.4 s-1 for iron(III)-[triglucosyl-enterobactin] complex (at pH 7.5 and 23°C) [Lin 2005]; 17.67 s-1 for enterobactin (at pH 7.5 and 23°C) [Lin 2005]; 62 s-1 for [monoglucosyl-enterobactin] complex (at pH 7.5 and 23°C) [Lin 2005]; 74.33 s-1 for [triglucosyl-enterobactin] complex (at pH 7.5 and 23°C) [Lin 2005]; 108.33 s-1 for [diglucosyl-enterobactin] complex (at pH 7.5 and 23°C) [Lin 2005]
kcat/KM in Escherichia coli: 433 mM-1 s-1 for enterobactin (at pH 7.5 and 23°C) [Lin 2005]; 467 mM-1 s-1 for [triglucosyl-enterobactin] complex (at pH 7.5 and 23°C) [Lin 2005]; 900 mM-1 s-1 for [diglucosyl-enterobactin] complex (at pH 7.5 and 23°C) [Lin 2005]; 1033 mM-1 s-1 for [monoglucosyl-enterobactin] complex (at pH 7.5 and 23°C) [Lin 2005]; 3250 mM-1 s-1 for iron(III)-[triglucosyl-enterobactin] complex (at pH 7.5 and 23°C) [Lin 2005]; 4450 mM-1 s-1 for iron(III)-[diglucosyl-enterobactin] complex (at pH 7.5 and 23°C) [Lin 2005]; 9583 mM-1 s-1 for iron(III)-[monoglucosyl-enterobactin] complex (at pH 7.5 and 23°C) [Lin 2005]; 10283 mM-1 s-1 for iron(III)-enterobactin (at pH 7.5 and 23°C) [Lin 2005]
Localisation in Escherichia coli: cytoplasm [Lin 2005, Zhu 2005]
Cloning in Escherichia coli: expressed in Escherichia coli BL21(DE3) cells [Lin 2005, Zhu 2005]
Purification in Escherichia coli: Ni-NTA column chromatography [Lin 2005]; Ni-chelate column chromatography [Zhu 2005]
Names used in Escherichia coli: Fe-MGE/Fe-DGE esterase [Lin 2005]; ferric MGE/DGE esterase [Lin 2005]; IroD [Lin 2005, Zhu 2005]

Protein in Escherichia coli CFT073: iroD (A0A0H2V660) [Lin 2005]
Substrates and products in Escherichia coli CFT073: enterobactin + H2O -> ? [Lin 2005]; iron(III)-enterobactin + H2O -> ? [Lin 2005]; iron(III)-[diglucosyl-enterobactin] complex + H2O -> iron(III)-[salmochelin S2] complex (the enzyme shows a kcat/Km preference for the Fe3+-bound form over the apo form of the substrate) [Lin 2005]; iron(III)-[monoglucosyl-enterobactin] complex + H2O -> iron(III)-[monoglucosyl-(2,3-dihydroxybenzoylserine)3] complex (the enzyme shows a kcat/Km preference for the Fe3+-bound form over the apo form of the substrate) [Lin 2005]; the enzyme shows a kcat/Km preference for the Fe3+-bound form of over the apo form of the substrate [Lin 2005]

References:
[Lin 2005] Lin, H.; Fischbach, M.; Liu, D.; Walsh, C. In vitro characterization of salmochelin and enterobactin trilactone hydrolases IroD, IroE, and Fes (2005), J. Am. Chem. Soc., 127, 11075-11084 .
[Zhu 2005] Zhu, M.; Valdebenito, M.; Winkelmann, G.; Hantke, K. Functions of the siderophore esterases IroD and IroE in iron-salmochelin utilization (2005), Microbiology, 151, 2363-2372 .